Reaction: Maltose <-> Maltose (SABIO-RK)

Arabidopsis thaliana:
  Maltose => Maltose; recombinant; pH 6, 32 °C; Km(Maltose) 0.0016 M
Saccharomyces cerevisiae: enzyme. Source: Effect of glucose on the activity and the kinetics of the maltose-uptake system and of alpha-glucosidase in Saccharomyces cerevisiae (PMID 5809715).
  Maltose => Maltose; rate law Michaelis-Menten; 28 °C; Km(Maltose) 0.004 M
  Maltose => Maltose; inhibited by Glucose; rate law Michaelis-Menten; 28 °C; Km(Maltose) 0.013 M
  Maltose => Maltose; inhibited by Glucose; rate law Michaelis-Menten; 28 °C; Km(Maltose) 0.05 M
Streptococcus pyogenes: enzyme, Q48Y96. Source: MalE of group A Streptococcus participates in the rapid transport of maltotriose and longer maltodextrins (PMID 17259319).
  Maltose => Maltose
  Maltose => Maltose; rate law Michaelis-Menten; recombinant; 37 °C; Vmax 1.117e-09 mol/s, Km(Maltose) 1.25e-05 M, concentration(Maltose) 1e-08 to 5e-05 M